Pathway: tetrahydrofolylpolyglutamate biosynthesis
Organism: Cricetulus griseus (Chinese hamster) (Cricetulus barabensis griseus)

Class: Cofactor biosynthesis

Member: Folylpolyglutamate synthase, mitochondrial, gene FPGS, UniProt Q924L9, EC 6.3.2.17
  (6S)-5,6,7,8-tetrahydrofolyl-(gamma-L-Glu)(n) + L-glutamate + ATP = (6S)-5,6,7,8-tetrahydrofolyl-(gamma-L-Glu)(n+1) + ADP + phosphate + H(+) [RHEA:10580]
  Cofactors: a monovalent cation
  Location: [Isoform 1]: Mitochondrion inner membrane. Mitochondrion matrix. [Isoform 2]: Cytoplasm
  Function: Catalyzes conversion of folates to polyglutamate derivatives allowing concentration of folate compounds in the cell and the intracellular retention of these cofactors, which are important substrates for most of the folate-dependent enzymes that are involved in one-carbon transfer reactions involved in purine, pyrimidine and amino acid synthesis.
